Activation, Juvenile hormone receptor leads to Induction, Doublesex1 gene
Key event relationship 1261, AOP-Wiki
Upstream event: Activation, Juvenile hormone receptor
Downstream event: Induction, Doublesex1 gene

Part of:
- Juvenile hormone receptor agonism leading to male offspring induction associated population decline (AOP 201)